Chorismate biosynthesis in Anaeromyxobacter dehalogenans (strain ATCC BAA-258 / DSM 21875 / 2CP-1)

Class: Metabolic intermediate biosynthesis

Sub-pathway: chorismate from D-erythrose 4-phosphate and phosphoenolpyruvate
Step 4 of 7: Shikimate dehydrogenase (NADP(+)), gene aroE (A2cp1_0207), UniProt B8J8W8, EC 1.1.1.25
  shikimate + NADP(+) = 3-dehydroshikimate + NADPH + H(+) [RHEA:17737]
  Evidence for the pathway: by sequence model
Step 6 of 7: 3-phosphoshikimate 1-carboxyvinyltransferase, gene aroA (A2cp1_0206), UniProt B8J8W7, EC 2.5.1.19
  3-phosphoshikimate + phosphoenolpyruvate => 5-O-(1-carboxyvinyl)-3-phosphoshikimate + phosphate [RHEA:21256]
  Location: Cytoplasm
  Function: Catalyzes the transfer of the enolpyruvyl moiety of phosphoenolpyruvate (PEP) to the 5-hydroxyl of shikimate-3-phosphate (S3P) to produce enolpyruvyl shikimate-3-phosphate and inorganic phosphate.
  Evidence for the pathway: by sequence model
Step 7 of 7: Chorismate synthase, gene aroC (A2cp1_0208), UniProt B8J8W9, EC 4.2.3.5
  5-O-(1-carboxyvinyl)-3-phosphoshikimate = chorismate + phosphate [RHEA:21020]
  Cofactors: FMNH2
  Function: Catalyzes the anti-1,4-elimination of the C-3 phosphate and the C-6 proR hydrogen from 5-enolpyruvylshikimate-3-phosphate (EPSP) to yield chorismate, which is the branch point compound that serves as the starting substrate for the three terminal pathways of aromatic amino acid biosynthesis. This reaction introduces a second double bond into the aromatic ring system.
  Evidence for the pathway: by sequence model
